Source: MetaCyc pathway diagram

Processes:
1. O2 + NADPH + H+ + trans-cinnamate => H2O + 2-coumarate + NADP+
   catalysed by: cinnamate 2-hydroxylase (needs or is activated by β-D-glucose 6-phosphate)
2. UDP-α-D-glucose + 2-coumarate => UDP + trans-β-D-glucosyl-2-hydroxycinnamate + H+
   catalysed by: 2-coumarate O-β-glucosyltransferase (inhibited by Zn2+, Cu2+); UDP-glucose:scopoletin O-β-D-glucosyltransferase
3. trans-β-D-glucosyl-2-hydroxycinnamate => cis-coumarinic acid-β-D-glucoside
   catalysed by: 2-coumarate β-D-glucoside isomerase
4. H2O + cis-coumarinic acid-β-D-glucoside => D-glucopyranose + coumarinate
   catalysed by: coumarinic acid glucoside β-glucosidase (inhibited by Hg2+)
5. H+ + coumarinate => coumarin + H2O

The pathway described above is: coumarin biosynthesis (via 2-coumarate)

Identifier: PWY-5176
